Reactions and enzymes of one metabolic pathway
- glucose 1-dehydrogenase (PQQ, quinone) (EC 1.1.5.2) [Escherichia coli K-12 gcd]; glucose 1-dehydrogenase (FAD, quinone) (EC 1.1.5.9): D-glucose + ubiquinone = D-glucono-1,5-lactone + ubiquinol
   note: natural substrates
   ids: KEGG R06620; MetaCyc RXN0-6373; BRENDA BR47599,BS370875,BS439425
- glucokinase (EC 2.7.1.2) [Saccharomyces cerevisiae S288C EMI2, GLK1; Escherichia coli K-12 glk; Bacillus subtilis subsp. subtilis str. 168 glcK]; fructokinase (EC 2.7.1.4) [Escherichia coli K-12 mak; Arabidopsis thaliana At2g31390, At1g06030, At1g06020, At3g59480, At4g10260, At1g66430, At5g51830, At1g50390; Bacillus subtilis subsp. subtilis str. 168 gmuE]; allose kinase (EC 2.7.1.55) [Escherichia coli K-12 alsK]; N-acetylglucosamine kinase (EC 2.7.1.59) [Homo sapiens NAGK; Mus musculus Nagk; Saccharomyces cerevisiae S288C NGK1; Escherichia coli K-12 nagK]; N-acylmannosamine kinase (EC 2.7.1.60) [Homo sapiens GNE, NAGK; Mus musculus Gne, Nagk; Escherichia coli K-12 nanK]; glucose-6-phosphatase (EC 3.1.3.9) [Homo sapiens G6PC1, G6PC2, G6PC3; Mus musculus G6pc1, G6pc2, G6pc3]; hexokinase (EC 2.7.1.1) [Homo sapiens HKDC1, HK1, HK2, HK3, GCK; Mus musculus Hkdc1, Hk1, Hk2, Hk3, Gck; Saccharomyces cerevisiae S288C HXK1, HXK2; Arabidopsis thaliana HXK1, HXK2, HXK3, At3g20040, At1g47840, At4g37840]: ATP + alpha-D-glucose = ADP + D-glucose 6-phosphate
   note: natural substrates
   ids: KEGG R00299; MetaCyc GLUCOKIN-RXN; SABIO-RK 6915,793,9175; BRENDA BR47759,BS452237
- glucose-1-phosphate thymidylyltransferase (EC 2.7.7.24) [Escherichia coli K-12 rfbA, rffH; Bacillus subtilis subsp. subtilis str. 168 rmlA]; glucose-1-phosphate adenylyltransferase (EC 2.7.7.27) [Escherichia coli K-12 glgC; Arabidopsis thaliana ADG2, APL2, APL3, At2g21590, APS1; Bacillus subtilis subsp. subtilis str. 168 glgC]; UTP-glucose-1-phosphate uridylyltransferase (EC 2.7.7.9) [Homo sapiens UGP2; Mus musculus Ugp2; Saccharomyces cerevisiae S288C UGP1, YHL012W; Escherichia coli K-12 galF, galU; Arabidopsis thaliana GLCNAC1PUT2, UGP1, UGP2, UGP3; Bacillus subtilis subsp. subtilis str. 168 gtaB, yngB, ytdA]: ATP + alpha-D-glucose 1-phosphate = diphosphate + ADP-alpha-D-glucose
   note: natural substrates
   ids: KEGG R00948; MetaCyc GLUC1PADENYLTRANS-RXN; SABIO-RK 1262,9396; BRENDA BR47873
- phosphoglucosamine mutase (EC 5.4.2.10) [Escherichia coli K-12 glmM; Bacillus subtilis subsp. subtilis str. 168 glmM]; phosphoglucomutase (alpha-D-glucose-1,6-bisphosphate-dependent) (EC 5.4.2.2) [Homo sapiens PGM1, PGM2; Mus musculus Pgm1, Pgm2; Saccharomyces cerevisiae S288C PGM1, PGM2; Escherichia coli K-12 pgm; Arabidopsis thaliana At1g23190, At1g70730, PGMP; Bacillus subtilis subsp. subtilis str. 168 pgcA]; phosphoacetylglucosamine mutase (EC 5.4.2.3) [Homo sapiens PGM3; Mus musculus Pgm3; Saccharomyces cerevisiae S288C PCM1; Arabidopsis thaliana DRT101]; phosphoglucomutase (glucose-cofactor) (EC 5.4.2.5); beta-Phosphoglucomutase (EC 5.4.2.6) [Escherichia coli K-12 ycjU; Bacillus subtilis subsp. subtilis str. 168 yvdM]; phosphomannomutase (EC 5.4.2.8) [Homo sapiens PMM1, PMM2; Mus musculus Pmm1, Pmm2; Saccharomyces cerevisiae S288C SEC53; Escherichia coli K-12 manB; Arabidopsis thaliana PMM]: alpha-D-glucose 1-phosphate = alpha-D-glucose 6-phosphate
   note: natural substrates
   ids: KEGG R00959; SABIO-RK 11,9261; BRENDA BS1161
- glycogen phosphorylase (EC 2.4.1.1) [Homo sapiens PYGB, PYGL, PYGM; Mus musculus Pygb, Pygl, Pygm; Saccharomyces cerevisiae S288C GPH1; Escherichia coli K-12 glgP, malP; Arabidopsis thaliana PHS1, PHS2; Bacillus subtilis subsp. subtilis str. 168 glgP]: maltotriose + glucose 1-phosphate = maltotetraose + phosphate
   note: natural substrates
   ids: MetaCyc RXN0-5182; SABIO-RK 11474; BRENDA BS321856,BS377142
- glycogen(starch) synthase (EC 2.4.1.11) [Homo sapiens GYS1, GYS2; Mus musculus Gys1, Gys2; Saccharomyces cerevisiae S288C GSY1, GSY2]; starch synthase (glycosyl-transferring) (EC 2.4.1.21) [Escherichia coli K-12 glgA; Arabidopsis thaliana SS1, SS2, SS3, SS4; Bacillus subtilis subsp. subtilis str. 168 glgA]; NDP-glucose-starch glucosyltransferase (EC 2.4.1.242) [Arabidopsis thaliana GBSS1]: ADP-alpha-D-glucose + [(1->4)-alpha-D-glucosyl]n = ADP + [(1->4)-alpha-D-glucosyl]n+1
   note: natural substrates, polymer
   ids: KEGG R02421,R06049; MetaCyc GLYCOGENSYN-RXN,RXN-14378; BRENDA BR44194,BS322461
- 4-alpha-glucanotransferase (EC 2.4.1.25) [Homo sapiens AGL; Saccharomyces cerevisiae S288C GDB1; Escherichia coli K-12 malQ; Arabidopsis thaliana DPE1, DPE2]; no enzyme assigned: maltose + maltose = maltotriose + glucose
   note: natural substrates
   ids: KEGG R05196,R06069; MetaCyc RXN0-7347; BRENDA BS322536
- 1,4-alpha-glucan branching enzyme (EC 2.4.1.18) [Homo sapiens GBE1; Mus musculus Gbe1; Saccharomyces cerevisiae S288C GLC3; Escherichia coli K-12 glgB; Arabidopsis thaliana SBE2.1, SBE2.2, SBE3; Bacillus subtilis subsp. subtilis str. 168 glgB]: 2 1,4-alpha-D-glucan = alpha-1,4-D-glucan-alpha-1,6-(alpha-1,4-D-glucan) + H2O
   note: natural substrates, polymer
   ids: BRENDA BR47414
- glucan 1,4-alpha-glucosidase (EC 3.2.1.3) [Homo sapiens MGAM2; Saccharomyces cerevisiae S288C SGA1]: dextrin + 6 H2O = 7 beta-D-glucose
   note: natural substrates
   ids: BRENDA BS370930
- hexokinase (EC 2.7.1.1) [Homo sapiens HKDC1, HK1, HK2, HK3, GCK; Mus musculus Hkdc1, Hk1, Hk2, Hk3, Gck; Saccharomyces cerevisiae S288C HXK1, HXK2; Arabidopsis thaliana HXK1, HXK2, HXK3, At3g20040, At1g47840, At4g37840]; glucokinase (EC 2.7.1.2) [Saccharomyces cerevisiae S288C EMI2, GLK1; Escherichia coli K-12 glk; Bacillus subtilis subsp. subtilis str. 168 glcK]: ATP + beta-D-glucose = ADP + beta-D-glucose 6-phosphate
   note: natural substrates
   ids: KEGG R01600; SABIO-RK 1748; BRENDA BS422887
Gene names in square brackets are Swiss-Prot proteins with that EC number.

Pathway: glycogen metabolism (BRENDA pathway; reactions matched in BKMS-react)